Source: MetaCyc pathway diagram

Processes:
1. O2 + 2-oxoglutarate + trans-caffeoyl-CoA => CO2 + 2,4,6-trihydroxycinnamoyl-CoA + succinate
   catalysed by: IbF6H2-1-1
2. 2,4,6-trihydroxycinnamoyl-CoA => esculetin + coenzyme A

Pathway name: esculetin biosynthesis

Identifier: PWY-5349
